MNXR122975: S-adenosyl-L-methionine:(2R)-2-hydroxy-4-(methylsulfanyl)butanoate S-methyltransferase

Reaction: S-adenosyl-L-homocysteine + (2R)-4-(dimethylsulfaniumyl)-2-hydroxybutanoate = S-adenosyl-L-methionine + (2R)-2-hydroxy-4-(methylsulfanyl)butanoate
Mass and charge balanced.
Compounds:
- S-adenosyl-L-homocysteine (MNXM1102167; chebi:57856), C14H20N6O5S, charge 0, SMILES NC1=NC=NC2=C1N=CN2[C@@H]1O[C@H](CSCC[C@H]([NH3+])C(=O)[O-])[C@@H](O)[C@H]1O
- (2R)-4-(dimethylsulfaniumyl)-2-hydroxybutanoate (MNXM1106176; chebi:155853), C6H12O3S, charge 0, SMILES C[S+](C)CC[C@@H](O)C(=O)[O-]
- S-adenosyl-L-methionine (MNXM1363767; chebi:59789), C15H23N6O5S, charge 1, SMILES C[S+](CC[C@H]([NH3+])C(=O)[O-])C[C@H]1O[C@@H](N2C=NC3=C2N=CN=C3N)[C@H](O)[C@@H]1O
- (2R)-2-hydroxy-4-(methylsulfanyl)butanoate (MNXM1364571; chebi:155852), C5H9O3S, charge -1, SMILES CSCC[C@@H](O)C(=O)[O-]
EC numbers: 2.1.1.373 (2-hydroxy-4-(methylsulfanyl)butanoate S-methyltransferase)

The same reaction in each source database:
- KEGG R12666 (S-adenosyl-L-methionine:(2R)-2-hydroxy-4-(methylsulfanyl)butanoate S-methyltransferase): S-Adenosyl-L-methionine + (2R)-2-Hydroxy-4-(methylsulfanyl)butanoate <=> S-Adenosyl-L-homocysteine + (2R)-4-(Dimethylsulfaniumyl)-2-hydroxybutanoate
- MetaCyc RXN-9754: (2R)-2-hydroxy-4-(methylsulfanyl)butanoate + S-adenosyl-L-methionine => (2R)-4-(dimethylsulfaniumyl)-2-hydroxybutanoate + S-adenosyl-L-homocysteine
- Rhea 64472: (2R)-2-hydroxy-4-(methylsulfanyl)butanoate + S-adenosyl-L-methionine = (2R)-4-(dimethylsulfaniumyl)-2-hydroxybutanoate + S-adenosyl-L-homocysteine
